Type: synthetic organic

Targets:
1. TRPC3 [TRPC3] (channel blocker; pIC50 5.0; human; PMID 25140002)
2. TRPC4 [TRPC4] (channel blocker; pIC50 5.2; human; PMID 25140002)
3. TRPC5 [TRPC5] (channel blocker; pIC50 6.0; human; PMID 25140002)
4. TRPC6 [TRPC6] (channel blocker; pIC50 5.9; human; PMID 25140002)

Ligand: clemizole